Pathway figure: Schematic representation of molecular mechanism of ADMA induced renal cell fibrosis under high glucose condition
Paper: Asymmetric dimethylarginine (ADMA) accelerates renal cell fibrosis under high glucose condition through NOX4/ROS/ERK signaling pathway. Isaivani Jayachandran, et al. Sci Rep. 2020;10:16005. PMC7525240, F9
Text mining of the figure suggests these Homo sapiens genes: NOX4, DDAH1, MAPK3, MAPK1

Caption: The schematic representation of molecular mechanism of ADMA induced renal cell fibrosis under high glucose condition.
